Candidate Homo sapiens genes, from OCR of the figure and alias matching: LIF, OSM, IFNG, PRL

Caption: Figure 2. Adipocytes are central players in responding to and producing STAT activating hormones. Adipose tissue is largely comprised of adipocytes but also contains preadipocytes and infiltrating immune cells, including NK cells, T cells and macrophages. Adipocytes are highly responsive to many hormones and growth factors that utilize the JAK-STAT pathway. The receptors for these ligands are indicated in the diagram. Infiltrating immune cells also produce cytokines that act in a paracrine fashion to activated STAT signaling in adipocytes. Adipocytes also have important endocrine properties and four JAK-STAT activating hormones have been shown to be produced from adipocytes.
Paper: Identification of STAT target genes in adipocytes. Peng Zhao, et al. JAKSTAT. 2013 Apr 1;2(2):e23092. PMC3710315, F2
Pathway figure: Identification of STAT target genes in adipocytes
